Candidate Homo sapiens genes, from OCR of the figure and alias matching: CGAS, TBK1, IRF3, ARF3

Caption: cGAS-STING pathway. a Three-dimensional structure of cGAS-dsDNA complex. b Three-dimensional structure of STING. The above structures were presented by PyMOL Molecular Graphics System. c cGAS-STING pathway. Cytosolic DNA sensor could be activated by exogenous DNA derived from bacteria, virus, or damaged/dying tumor cell. In addition, cGAS could sense endogenous chromosomal fragments, as well as DNA leakage from micronuclei and mitochondria. cGAS directly binds to tumor-derived dsDNA and subsequently catalyzes the production of cyclic GMP-AMP (cGAMP). Following the stimulation of cGAMP, the conformation of STING molecule is changed from monomer to dimers. Then, STING dimers are translocated to perinuclear microsome from ER via Golgi apparatus. STING could recruit and activate TANK-binding kinase 1 (TBK1) which further phosphorylates interferon regulatory transcription factor 3 (IRF3) and upregulates the expression of type I IFN. In addition, STING could activate nuclear factor kappa-light-chain-enhancer of activated B cells (NF-κB) pathway by binding to IκB kinase (IKK) and NF-κB-inducing kinase (NIK). Activated NF-κB pathway collaborates with TBK1-IRF3 pathway to induce the expression of type I IFN. Abbreviations: cGAMP, cyclic GMP-AMP; ER, endoplasmic reticulum; IKK, IκB kinase; IRF3, interferon regulatory transcription factor 3; MIT, mitochondria; NF-κB, nuclear factor kappa-light-chain-enhancer of activated B cells; NIK, NF-κB-inducing kinase; TBK1, TANK-binding kinase 1
Paper: Activating cGAS-STING pathway for the optimal effect of cancer immunotherapy. Anping Li, et al. J Hematol Oncol. 2019;12:35. PMC6444510, F1
Pathway figure: cGAS-STING pathway
